MIR4428 (Homo sapiens): relations recorded in Comparative Toxicogenomics Database

MIR4428 is affected by decabromodiphenyl ether [PMID 34166751]; sodium fluoride [PMID 26339601].